ModelSEED biochemistry: compounds

octyl benzoate (cpd39058): formula C15H22O2, charge 0; SMILES CCCCCCCCOC(=O)c1ccccc1; InChIKey VECVSKFWRQYTAL-UHFFFAOYSA-N; synonyms 1-octyl benzoate; benzoic acid octyl ester; benzoic acid, octyl ester; capryl benzoate; n-octyl benzoate; ChEBI 156236; reaction: Benzoyl-CoA + 1-Octanol <=> CoA + octyl benzoate (rxn55754)
(E)-5-hydroxyferuloyl-CoA (cpd39059): formula C31H40N7O20P3S, charge -4; SMILES COc1cc(/C=C/C(=O)SCCNC(=O)CCNC(=O)C(O)C(C)(C)COP(=O)([O-])OP(=O)([O-])OC[C@H]2O[C@@H](n3cnc4c(N)ncnc43)[C@H](O)[C@@H]2OP(=O)([O-])[O-])cc(O)c1O; InChIKey ILSPFIPSQSFPCN-HNSZETJFSA-J; ChEBI 156249; reaction: S-Adenosyl-L-methionine + (E)-5-hydroxyferuloyl-CoA <=> S-Adenosyl-homocysteine + H+ + Sinapoyl-CoA (rxn55755)
4-hydroxychlorothalonil (cpd39062): formula C8Cl3N2O, charge -1; SMILES N#Cc1c([O-])c(Cl)c(Cl)c(C#N)c1Cl; InChIKey MDQKYGOECVSPIW-UHFFFAOYSA-M; synonyms 2,3,5-trichloro-4,6-dicyanophenolate; 4-hydroxychlorothalonil anion; ChEBI 156267; reaction: H2O + Daconil <=> 2 H+ + Cl- + 4-hydroxychlorothalonil (rxn55769)
7alpha-hydroxy-3,12-dioxo-5beta-cholanate (cpd39063): formula C24H35O5, charge -1; SMILES C[C@H](CCC(=O)[O-])[C@H]1CC[C@H]2[C@@H]3[C@H](O)C[C@@H]4CC(=O)CC[C@]4(C)[C@H]3CC(=O)[C@]12C; InChIKey LOGQGKJLNOCUQM-RGMYPYHHSA-M; ChEBI 156270; reaction: NADP + 7alpha-hydroxy-3,12-dioxo-5beta-cholanate <=> NADPH + H+ + Dehydrocholic acid (rxn55770)
siccayne (cpd39064): formula C11H10O2, charge 0; SMILES C=C(C)C#Cc1cc(O)ccc1O; InChIKey ZUEGEPDZNAILQJ-UHFFFAOYSA-N; synonyms 2-(3-methylbut-3-en-1-ynyl)benzene-1,4-diol; ChEBI 156304; reaction: DMAPP + siccayne => PPi + pestalodiol (rxn55780)
pestalodiol (cpd39065): formula C16H18O2, charge 0; SMILES C=C(C)C#Cc1cc(O)cc(C=CC(C)C)c1O; InChIKey CAUWNZPGHCZORB-UHFFFAOYSA-N; ChEBI 156305; reaction: DMAPP + siccayne => PPi + pestalodiol (rxn55780)
4-acetoxybenzyl alcohol (cpd39066): formula C9H10O3, charge 0; SMILES CC(=O)Oc1ccc(CO)cc1; InChIKey FKMVNGWJGSSDCF-UHFFFAOYSA-N; synonyms 4-(acetyloxy)benzenemethanol; 4-(hydroxymethyl)phenyl acetate; acetic acid 4-(hydroxymethyl)phenyl ester; p-acetoxybenzyl alcohol; ChEBI 156306; reaction: NAD + 4-acetoxybenzyl alcohol <=> NADH + H+ + 4-acetoxybenzaldehyde (rxn55776)
4-cyanobenzyl alcohol (cpd39067): formula C8H7NO, charge 0; SMILES N#Cc1ccc(CO)cc1; InChIKey XAASLEJRGFPHEV-UHFFFAOYSA-N; ChEBI 156307; reaction: NAD + 4-cyanobenzyl alcohol <=> NADH + H+ + 4-cyanobenzaldehyde (rxn55775)
4-cyanobenzaldehyde (cpd39068): formula C8H5NO, charge 0; SMILES N#Cc1ccc(C=O)cc1; InChIKey WZWIQYMTQZCSKI-UHFFFAOYSA-N; ChEBI 156308; reaction: NAD + 4-cyanobenzyl alcohol <=> NADH + H+ + 4-cyanobenzaldehyde (rxn55775)
4-(trifluoromethyl)benzaldehyde (cpd39069): formula C8H5F3O, charge 0; SMILES O=Cc1ccc(C(F)(F)F)cc1; InChIKey BEOBZEOPTQQELP-UHFFFAOYSA-N; ChEBI 156309; reaction: NAD + 4-(trifluoromethyl)benzyl alcohol <=> NADH + H+ + 4-(trifluoromethyl)benzaldehyde (rxn55777)
4-(trifluoromethyl)benzyl alcohol (cpd39070): formula C8H7F3O, charge 0; SMILES OCc1ccc(C(F)(F)F)cc1; InChIKey MOOUWXDQAUXZRG-UHFFFAOYSA-N; ChEBI 156310; reaction: NAD + 4-(trifluoromethyl)benzyl alcohol <=> NADH + H+ + 4-(trifluoromethyl)benzaldehyde (rxn55777)
a tri-(9Z,12Z-octadecadienoyl)-monolysocardiolipin (cpd39071): formula C45H78O15P2R2, charge -2; SMILES *OC[C@H](COP(=O)([O-])OCC(O)COP(=O)([O-])OC[C@@H](COC(=O)CCCCCCC/C=C\C/C=C\CCCCC)OC(=O)CCCCCCC/C=C\C/C=C\CCCCC)O*; synonyms 18:2n9-MLCL(2-); ChEBI 156311; reaction: 1-16:0-2-18:2-phosphatidylethanolamine + a tri-(9Z,12Z-octadecadienoyl)-monolysocardiolipin <=> 1-16:0-lysoPE + 1',3'-bis-[1,2-di-(9Z,12Z-octadecadienoyl)-sn-glycero-3-phospho]-glycerol (rxn55774)
a 1-hexadecanoyl-2-acylglycerol (cpd39072): formula C20H37O5R, charge 0; SMILES *C(=O)OC(CO)COC(=O)CCCCCCCCCCCCCCC; synonyms 1-hexadecanoyl-2-acyl-glycerol; ChEBI 156324; reaction: Palmitoyl-CoA + a 2-acylglycerol <=> CoA + a 1-hexadecanoyl-2-acylglycerol (rxn55787)
an hexadecanoyl-acylglycerol (cpd39073): formula C4H5O4R3, charge 0; SMILES *OCC(COC(*)=O)O*; synonyms hexadecanoyl-acylglycerol; ChEBI 156325; reaction: Palmitoyl-CoA + Glyceride <=> CoA + an hexadecanoyl-acylglycerol (rxn55788)
S-[(2E,6E,10E)-geranylgeranyl]-L-glutathione (cpd39074): formula C30H48N3O6S, charge -1; SMILES CC(C)=CCC/C(C)=C/CC/C(C)=C/CC/C(C)=C/CSC[C@H](NC(=O)CC[C@H]([NH3+])C(=O)[O-])C(=O)NCC(=O)[O-]; InChIKey BAJIBEVLRWVBAZ-DPRMOSMCSA-M; ChEBI 156326; reaction: H2O + S-[(2E,6E,10E)-geranylgeranyl]-L-glutathione <=> L-Glutamate + S-[(2E,6E,10E)-geranylgeranyl]-L-cysteinylglycine (rxn55793)
S-[(2E,6E,10E)-geranylgeranyl]-L-cysteinylglycine (cpd39075): formula C25H42N2O3S, charge 0; SMILES CC(C)=CCC/C(C)=C/CC/C(C)=C/CC/C(C)=C/CSC[C@H]([NH3+])C(=O)NCC(=O)[O-]; InChIKey TYCCRNJYZFFAOS-UAQSTNRTSA-N; ChEBI 156330; reaction: H2O + S-[(2E,6E,10E)-geranylgeranyl]-L-glutathione <=> L-Glutamate + S-[(2E,6E,10E)-geranylgeranyl]-L-cysteinylglycine (rxn55793)
(3Z,5E)-dodecadienoate (cpd39076): formula C12H19O2, charge -1; SMILES CCCCCC/C=C/C=C\CC(=O)[O-]; InChIKey HXIKQPSPGQKVNW-GOJKSUSPSA-M; ChEBI 156334; reaction: H2O + (3Z,5E)-dodeca-3,5-dienoyl-CoA => CoA + H+ + (3Z,5E)-dodecadienoate (rxn55805)
1-(10Z-heptadecenoyl)-2-(9Z-octadecenoyl)-sn-glycero-3-phosphoethanolamine (cpd39078): formula C40H76NO8P, charge 0; SMILES CCCCCC/C=C\CCCCCCCCC(=O)OC[C@H](COP(=O)([O-])OCC[NH3+])OC(=O)CCCCCCC/C=C\CCCCCCCC; InChIKey NAATUJUDSXLUNF-GTYXVALASA-N; synonyms 1-(10Z-heptadecenoyl)-2-oleoyl-sn-glycero-3-phosphoethanolamine zwitterion; PE (17:1(10Z)/18:1(9Z)) zwitterion; ChEBI 156344; reaction: Oleoyl-CoA + 1-(10Z-heptadecenoyl)-sn-glycero-3-phosphoethanolamine <=> CoA + 1-(10Z-heptadecenoyl)-2-(9Z-octadecenoyl)-sn-glycero-3-phosphoethanolamine (rxn55797)
1-(10Z-heptadecenoyl)-2-hexadecanoyl-sn-glycero-3-phosphoethanolamine (cpd39079): formula C38H74NO8P, charge 0; SMILES CCCCCC/C=C\CCCCCCCCC(=O)OC[C@H](COP(=O)([O-])OCC[NH3+])OC(=O)CCCCCCCCCCCCCCC; InChIKey BRYOYMHQKFZILR-MRDDHZETSA-N; synonyms 1-(10Z-heptadecenoyl)-2-palmitoyl-sn-glycero-3-phosphoethanolamine zwitterion; PE (17:1(10Z)/16:0) zwitterion; ChEBI 156345; reaction: Palmitoyl-CoA + 1-(10Z-heptadecenoyl)-sn-glycero-3-phosphoethanolamine <=> CoA + 1-(10Z-heptadecenoyl)-2-hexadecanoyl-sn-glycero-3-phosphoethanolamine (rxn55795)
preaustinoid A3 (cpd39080): formula C26H32O7, charge 0; SMILES C=C1[C@@]2(C)CC3=C(C)[C@]4(C=CC(=O)OC4(C)C)CC[C@]3(C)[C@]1(C(=O)OC)C(=O)[C@@](C)(O)C2=O; InChIKey HYHJAMQARBFCBV-RXBPMRIASA-N; ChEBI 156346; reaction: O2 + 2-Oxoglutarate + preaustinoid A2 => H2O + CO2 + Succinate + preaustinoid A3 (rxn55801)
hexan-2-yl benzoate (cpd39081): formula C13H18O2, charge 0; SMILES CCCCC(C)OC(=O)c1ccccc1; InChIKey RDZOLJBSUTTYRO-UHFFFAOYSA-N; ChEBI 156347; reaction: Benzoyl-CoA + 2-hexanol <=> CoA + hexan-2-yl benzoate (rxn55802)
hexan-3-yl benzoate (cpd39082): formula C13H18O2, charge 0; SMILES CCCC(CC)OC(=O)c1ccccc1; InChIKey ZUUPNDANIDMUPX-UHFFFAOYSA-N; ChEBI 156348; reaction: Benzoyl-CoA + hexan-3-ol <=> CoA + hexan-3-yl benzoate (rxn55803)
3-hydroxydodecanoyl-CoA (cpd39086): formula C33H54N7O18P3S, charge -4; SMILES CCCCCCCCCC(O)CC(=O)SCCNC(=O)CCNC(=O)[C@H](O)C(C)(C)COP(=O)([O-])OP(=O)([O-])OC[C@H]1O[C@@H](n2cnc3c(N)ncnc32)[C@H](O)[C@@H]1OP(=O)([O-])[O-]; InChIKey IJFLXRCJWPKGKJ-XIRPNGCASA-J; ChEBI 156383; reaction: H2O + 3-hydroxydodecanoyl-CoA => CoA + H+ + 3-hydroxydodecanoate (rxn55818)
N-acetyl-alpha-neuraminosyl-(2->3)-beta-D-galactosyl-(1->3)-N-acetyl-alpha-D-galactosaminyl-(1<->1')-L-serine residue (cpd39088): formula C28H45N3O20R2, charge 0; SMILES *[NH2+][C@@H](CO[C@H]1O[C@H](CO)[C@H](O)[C@H](O[C@@H]2O[C@H](CO)[C@H](O)[C@H](O[C@]3(C(=O)[O-])C[C@H](O)[C@@H](NC(C)=O)[C@H]([C@H](O)[C@H](O)CO)O3)[C@H]2O)[C@H]1NC(C)=O)C(*)=O; synonyms N-acetyl-alpha-neuraminosyl-(2->3)-beta-D-galactosyl-(1->3)-N-acetyl-alpha-D-galactosaminyl-(1<->1')-L-Ser(1-) residue; alpha-NeuNAc-(2->3)-beta-D-Gal-(1->3)-alpha-D-GalNAc-(1<->1')-L-Ser(1-) residue; ChEBI 156395
N-acetyl-alpha-neuraminosyl-(2->3)-beta-D-galactosyl-(1->3)-N-acetyl-alpha-D-galactosaminyl-(1<->1')-Lthreonine residue (cpd39089): formula C29H47N3O20R2, charge 0; SMILES *[NH2+][C@H](C(*)=O)[C@@H](C)O[C@H]1O[C@H](CO)[C@H](O)[C@H](O[C@@H]2O[C@H](CO)[C@H](O)[C@H](O[C@]3(C(=O)[O-])C[C@H](O)[C@@H](NC(C)=O)[C@H]([C@H](O)[C@H](O)CO)O3)[C@H]2O)[C@H]1NC(C)=O; synonyms N-acetyl-alpha-neuraminosyl-(2->3)-beta-D-galactosyl-(1->3)-N-acetyl-alpha-D-galactosaminyl-(1<->1')-L-Thr(1-) residue; alpha-NeuNAc-(2->3)-beta-D-Gal-(1->3)-alpha-D-GalNAc-(1<->1')-L-Thr(1-) residue; ChEBI 156396
N-acetyl-alpha-neuraminosyl-(2->3)-beta-D-galactosyl-(1->3)-[N-acetyl-alpha-neuraminosyl-(2->6)]-N-acetyl-alpha-D-galactosaminyl-(1<->1')-L-serine residue (cpd39090): formula C39H61N4O28R2, charge -1; SMILES *[NH2+][C@@H](CO[C@H]1O[C@H](CO[C@]2(C(=O)[O-])C[C@H](O)[C@@H](NC(C)=O)[C@H]([C@H](O)[C@H](O)CO)O2)[C@H](O)[C@H](O[C@@H]2O[C@H](CO)[C@H](O)[C@H](O[C@]3(C(=O)[O-])C[C@H](O)[C@@H](NC(C)=O)[C@H]([C@H](O)[C@H](O)CO)O3)[C@H]2O)[C@H]1NC(C)=O)C(*)=O; synonyms N-acetyl-alpha-neuraminosyl-(2->3)-beta-D-galactosyl-(1->3)-[N-acetyl-alpha-neuraminosyl-(2->6)]-N-acetyl-alpha-D-galactosaminyl-(1<->1')-L-Ser(2-) residue; alpha-NeuNAc-(2->3)-beta-D-Gal-(1->3)-[alpha-NeuNAc-(2->6)]-alpha-D-GalNAc-(1<->1')-L-Ser(2-) residue; ChEBI 156397
N-acetyl-alpha-neuraminosyl-(2->3)-beta-D-galactosyl-(1->3)-[N-acetyl-alpha-neuraminosyl-(2->6)]-N-acetyl-alpha-D-galactosaminyl-(1<->1')-L-threonine residue (cpd39091): formula C40H63N4O28R2, charge -1; SMILES *[NH2+][C@H](C(*)=O)[C@@H](C)O[C@H]1O[C@H](CO[C@]2(C(=O)[O-])C[C@H](O)[C@@H](NC(C)=O)[C@H]([C@H](O)[C@H](O)CO)O2)[C@H](O)[C@H](O[C@@H]2O[C@H](CO)[C@H](O)[C@H](O[C@]3(C(=O)[O-])C[C@H](O)[C@@H](NC(C)=O)[C@H]([C@H](O)[C@H](O)CO)O3)[C@H]2O)[C@H]1NC(C)=O; synonyms N-acetyl-alpha-neuraminosyl-(2->3)-beta-D-galactosyl-(1->3)-[N-acetyl-alpha-neuraminosyl-(2->6)]-N-acetyl-alpha-D-galactosaminyl-(1<->1')-L-Thr(2-) residue; alpha-NeuNAc-(2->3)-beta-D-Gal-(1->3)-[alpha-NeuNAc-(2->6)]-alpha-D-GalNAc-(1<->1')-L-Thr(2-) residue; ChEBI 156398
N-acetyl-alpha-neuraminosyl-(2->3)-beta-D-galactosyl-(1->3)-N-acetyl-D-galactosamine (cpd39092): formula C25H41N2O19, charge -1; SMILES CC(=O)N[C@H]1[C@H]([C@H](O)[C@H](O)CO)O[C@@](O[C@H]2[C@@H](O)[C@@H](CO)O[C@@H](O[C@H]3[C@@H](O)[C@@H](CO)OC(O)[C@@H]3NC(C)=O)[C@@H]2O)(C(=O)[O-])C[C@@H]1O; InChIKey KMRCGPSUZRGVOV-RYGDDSFPSA-M; synonyms alpha-NeuNAc-(2->3)-beta-D-Gal-(1->3)-D-GalNAc(1-); ChEBI 156406; reaction: CMP-N-acetylneuraminate + N-acetyl-alpha-neuraminosyl-(2->3)-beta-D-galactosyl-(1->3)-N-acetyl-D-galactosamine <=> CMP + H+ + N-acetyl-alpha-neuraminosyl-(2->3)-beta-D-galactosyl-(1->3)-[N-acetyl-alpha-neuraminosyl-(2->6)]-N-acetyl-D-galactosamine (rxn55830)
N-acetyl-alpha-neuraminosyl-(2->3)-beta-D-galactosyl-(1->3)-[N-acetyl-alpha-neuraminosyl-(2->6)]-N-acetyl-D-galactosamine (cpd39093): formula C36H57N3O27, charge -2; SMILES CC(=O)N[C@H]1[C@H]([C@H](O)[C@H](O)CO)O[C@@](OC[C@H]2OC(O)[C@H](NC(C)=O)[C@@H](O[C@@H]3O[C@H](CO)[C@H](O)[C@H](O[C@]4(C(=O)[O-])C[C@H](O)[C@@H](NC(C)=O)[C@H]([C@H](O)[C@H](O)CO)O4)[C@H]3O)[C@H]2O)(C(=O)[O-])C[C@@H]1O; InChIKey QDVVSMLRZUPDCM-NQXGSQGUSA-L; synonyms alpha-NeuNAc-(2->3)-beta-D-Gal-(1->3)-[alpha-NeuNAc-(2->6)]-D-GalNAc(2-); ChEBI 156407; reaction: CMP-N-acetylneuraminate + N-acetyl-alpha-neuraminosyl-(2->3)-beta-D-galactosyl-(1->3)-N-acetyl-D-galactosamine <=> CMP + H+ + N-acetyl-alpha-neuraminosyl-(2->3)-beta-D-galactosyl-(1->3)-[N-acetyl-alpha-neuraminosyl-(2->6)]-N-acetyl-D-galactosamine (rxn55830)
chrodrimanin B (cpd39104): formula C27H32O8, charge 0; SMILES CC(=O)O[C@@H]1c2c3c(cc(O)c2C(=O)O[C@@H]1C)O[C@@]1(C)[C@@H](O)C[C@H]2C(C)(C)C(=O)C=C[C@]2(C)[C@@H]1C3; InChIKey DYQKBALSPZQWQD-FWEFFTEASA-N; ChEBI 156420; reaction: Acetyl-CoA + chrodrimanin A <=> CoA + chrodrimanin B (rxn55839)